Curated chemical-gene interactions, Comparative Toxicogenomics Database
Organism: Mus musculus

The compound results in decreased expression of protein:
- Mitf (PMID 28051915)

Interactions in context:
- the compound inhibits the reaction [[Dietary Fats co-treated with Carbon Tetrachloride] results in increased expression of ACADL mRNA] (PMID 35745142)
- the compound inhibits the reaction [[Dietary Fats co-treated with Carbon Tetrachloride] results in increased expression of ACOX1 mRNA] (PMID 35745142)
- the compound inhibits the reaction [[Dietary Fats co-treated with Carbon Tetrachloride] results in increased expression of ACTA2 protein] (PMID 35745142)
- the compound inhibits the reaction [[Dietary Fats co-treated with Carbon Tetrachloride] results in increased expression of CD36 mRNA] (PMID 35745142)
- the compound inhibits the reaction [[Dietary Fats co-treated with Carbon Tetrachloride] results in increased expression of CD36 protein] (PMID 35745142)
- the compound inhibits the reaction [Palmitates results in increased expression of CD36 mRNA] (PMID 35745142)
- the compound inhibits the reaction [Palmitates results in increased expression of CD36 protein] (PMID 35745142)
- the compound inhibits the reaction [Rosiglitazone promotes the reaction [Palmitates results in increased expression of CD36 mRNA]] (PMID 35745142)
- the compound inhibits the reaction [[Dietary Fats co-treated with Carbon Tetrachloride] results in increased expression of COL1A1 protein] (PMID 35745142)
- the compound inhibits the reaction [[Dietary Fats co-treated with Carbon Tetrachloride] results in increased expression of COL4A1 protein] (PMID 35745142)
- the compound inhibits the reaction [[Dietary Fats co-treated with Carbon Tetrachloride] results in increased expression of COL5A2 protein] (PMID 35745142)
- [the compound co-treated with Dietary Fats co-treated with Carbon Tetrachloride] results in decreased expression of CPT1A mRNA (PMID 35745142)
- the compound inhibits the reaction [[Colforsin co-treated with 1-Methyl-3-isobutylxanthine] results in increased phosphorylation of CREB1 protein] (PMID 28051915)
- [the compound co-treated with Dietary Fats co-treated with Carbon Tetrachloride] results in decreased expression of CYP4A10 mRNA (PMID 35745142)
- [the compound co-treated with Dietary Fats co-treated with Carbon Tetrachloride] results in decreased expression of CYP4A14 mRNA (PMID 35745142)
- the compound inhibits the reaction [[Dietary Fats co-treated with Carbon Tetrachloride] results in increased expression of FABP4 mRNA] (PMID 35745142)
- the compound inhibits the reaction [[Dietary Fats co-treated with Carbon Tetrachloride] results in increased expression of FABP5 mRNA] (PMID 35745142)
- the compound inhibits the reaction [[Dietary Fats co-treated with Carbon Tetrachloride] results in increased expression of FASN mRNA] (PMID 35745142)
- the compound inhibits the reaction [[RANK Ligand co-treated with Macrophage Colony-Stimulating Factor] results in increased expression of FOS protein] (PMID 20412788)
- the compound inhibits the reaction [[Dietary Fats co-treated with Carbon Tetrachloride] results in increased expression of and results in increased secretion of GOT1 protein] (PMID 35745142)
- the compound inhibits the reaction [[Dietary Fats co-treated with Carbon Tetrachloride] results in increased expression of and results in increased secretion of GPT protein] (PMID 35745142)
- [Dietary Fats co-treated with Carbon Tetrachloride co-treated with the compound] results in decreased expression of HNF4A mRNA (PMID 35745142)
- the compound inhibits the reaction [[Dietary Fats co-treated with Carbon Tetrachloride] results in increased expression of IL1B mRNA] (PMID 35745142)
- the compound inhibits the reaction [Palmitates results in increased expression of IL1B mRNA] (PMID 35745142)
- the compound inhibits the reaction [[Dietary Fats co-treated with Carbon Tetrachloride] results in increased expression of IL6 mRNA] (PMID 35745142)
- the compound inhibits the reaction [Palmitates results in increased expression of IL6 mRNA] (PMID 35745142)
- the compound promotes the reaction [[Colforsin co-treated with 1-Methyl-3-isobutylxanthine] results in increased phosphorylation of MAP2K1 protein] (PMID 28051915)
- the compound promotes the reaction [[Colforsin co-treated with 1-Methyl-3-isobutylxanthine] results in increased phosphorylation of MAP2K2 protein] (PMID 28051915)
- the compound promotes the reaction [[Colforsin co-treated with 1-Methyl-3-isobutylxanthine] results in increased phosphorylation of MAPK1 protein] (PMID 28051915)
- the compound promotes the reaction [[Colforsin co-treated with 1-Methyl-3-isobutylxanthine] results in increased phosphorylation of MAPK3 protein] (PMID 28051915)
- the compound inhibits the reaction [[Dietary Fats co-treated with Carbon Tetrachloride] results in increased phosphorylation of MAPK8 protein] (PMID 35745142)
- the compound inhibits the reaction [Palmitates results in increased phosphorylation of MAPK8 protein] (PMID 35745142)
- the compound inhibits the reaction [[RANK Ligand co-treated with Macrophage Colony-Stimulating Factor] results in increased phosphorylation of MAPK8 protein] (PMID 20412788)
- the compound inhibits the reaction [[Dietary Fats co-treated with Carbon Tetrachloride] results in increased phosphorylation of MAPK9 protein] (PMID 35745142)
- the compound inhibits the reaction [Palmitates results in increased phosphorylation of MAPK9 protein] (PMID 35745142)
- the compound inhibits the reaction [[Colforsin co-treated with 1-Methyl-3-isobutylxanthine] results in increased expression of MITF mRNA] (PMID 28051915)
- the compound inhibits the reaction [[Colforsin co-treated with 1-Methyl-3-isobutylxanthine] results in increased expression of MITF protein] (PMID 28051915)
- U 0126 inhibits the reaction [the compound results in decreased expression of MITF protein] (PMID 28051915)
- the compound inhibits the reaction [[RANK Ligand co-treated with Macrophage Colony-Stimulating Factor] results in increased expression of NFATC1 protein] (PMID 20412788)
- [the compound co-treated with Dietary Fats co-treated with Carbon Tetrachloride] results in decreased expression of PPARG mRNA (PMID 35745142)
- the compound inhibits the reaction [[Dietary Fats co-treated with Carbon Tetrachloride] results in increased expression of PPARG mRNA] (PMID 35745142)
- the compound inhibits the reaction [[Dietary Fats co-treated with Carbon Tetrachloride] results in decreased expression of RARA mRNA] (PMID 35745142)
- the compound inhibits the reaction [[Dietary Fats co-treated with Carbon Tetrachloride] results in increased phosphorylation of RELA protein] (PMID 35745142)
- the compound inhibits the reaction [Palmitates results in increased phosphorylation of RELA protein] (PMID 35745142)
- the compound inhibits the reaction [[Dietary Fats co-treated with Carbon Tetrachloride] results in increased expression of SLC27A4 mRNA] (PMID 35745142)
- the compound inhibits the reaction [[Dietary Fats co-treated with Carbon Tetrachloride] results in increased expression of TGFB1 mRNA] (PMID 35745142)
- the compound inhibits the reaction [[Dietary Fats co-treated with Carbon Tetrachloride] results in increased expression of TNF mRNA] (PMID 35745142)
- the compound inhibits the reaction [Palmitates results in increased expression of TNF mRNA] (PMID 35745142)
- the compound inhibits the reaction [alpha-MSH results in increased activity of TYR protein] (PMID 28051915)
- the compound inhibits the reaction [[Colforsin co-treated with 1-Methyl-3-isobutylxanthine] results in increased activity of TYR protein] (PMID 28051915)
- the compound inhibits the reaction [[Colforsin co-treated with 1-Methyl-3-isobutylxanthine] results in increased expression of TYR mRNA] (PMID 28051915)
- [the compound co-treated with Dietary Fats co-treated with Carbon Tetrachloride] results in increased expression of UGT1A1 mRNA (PMID 35745142)

Effects on cell and tissue processes:
- the compound inhibits the reaction [[Dietary Fats co-treated with Carbon Tetrachloride] results in decreased glutathione biosynthetic process], in Liver (PMID 35745142)
- the compound inhibits the reaction [[Dietary Fats co-treated with Carbon Tetrachloride] results in increased glutathione catabolic process], in Liver (PMID 35745142)
- the compound results in increased negative regulation of osteoclast development, in Osteoblasts (PMID 20412788)
- the compound results in increased negative regulation of osteoclast differentiation, in Osteoblasts, Bone and Bones, Bone Marrow (PMID 20412788)
- the compound inhibits the reaction [[Dietary Fats co-treated with Carbon Tetrachloride] results in increased positive regulation of collagen biosynthetic process], in Liver (PMID 35745142)
- the compound inhibits the reaction [[Dietary Fats co-treated with Carbon Tetrachloride] results in increased positive regulation of inflammatory response], in Liver (PMID 35745142)
- the compound inhibits the reaction [[Colforsin co-treated with 1-Methyl-3-isobutylxanthine] results in increased positive regulation of melanin biosynthetic process], in Cell Line, Tumor (PMID 28051915)
- the compound inhibits the reaction [Calcitriol results in increased positive regulation of osteoclast development], in Osteoblasts (PMID 20412788)
- the compound inhibits the reaction [[RANK Ligand co-treated with Macrophage Colony-Stimulating Factor] results in increased positive regulation of osteoclast development], in Osteoblasts (PMID 20412788)
- the compound inhibits the reaction [Palmitates results in increased positive regulation of reactive oxygen species biosynthetic process], in Hepatocytes (PMID 35745142)
- the compound inhibits the reaction [Rosiglitazone promotes the reaction [Palmitates results in increased positive regulation of reactive oxygen species biosynthetic process]], in Hepatocytes (PMID 35745142)
- the compound inhibits the reaction [[Dietary Fats co-treated with Carbon Tetrachloride] results in increased positive regulation of sequestering of triglyceride], in Liver (PMID 35745142)
- the compound inhibits the reaction [Palmitates results in increased positive regulation of sequestering of triglyceride], in Hepatocytes (PMID 35745142)
- the compound inhibits the reaction [Rosiglitazone promotes the reaction [Palmitates results in increased positive regulation of sequestering of triglyceride]], in Hepatocytes (PMID 35745142)

Compound: alisol B (MeSH C457232)
